MDS3 (SGD:S000003165)
Organism: Saccharomyces cerevisiae S288C
Type: Gene Ontology causal activity model

Annotated activities:
- MDS3 acts in pseudohyphal growth [mutant phenotype: PMID 24603354]
- MDS3 has no recorded molecular function [no data found: GO_REF:0000015]
- MDS3 acts in TOR signaling [mutant phenotype: PMID 20457806]
- MDS3 acts in negative regulation of ascospore formation [genetic interaction: PMID 9383076]
Other statements:
- MDS3 (located in cytoplasm) [high throughput direct assay: PMID 14562095]
- MDS3 (located in mitochondrion) [high throughput direct assay: PMID 16823961]